muropeptide degradation (MetaCyc pathway; reactions matched in BKMS-react)

1. L-alanyl-D-glutamate = L-alanyl-L-glutamate
   enzyme: L-Ala-D/L-Glu epimerase (EC 5.1.1.20) [Escherichia coli K-12 ycjG; Bacillus subtilis subsp. subtilis str. 168 ykfB]
   note: natural substrates
   ids: MetaCyc RXN0-5228; SABIO-RK 7810; BRENDA BR51247
2. Ala-Glu + H2O = Ala + Glu
   enzyme: cytosol alanyl aminopeptidase (EC 3.4.11.14) [Homo sapiens NPEPPS; Mus musculus Npepps; Arabidopsis thaliana MPA1]; cytosol nonspecific dipeptidase (EC 3.4.13.18) [Homo sapiens CNDP2; Mus musculus Cndp2; Escherichia coli K-12 pepD]; membrane dipeptidase (EC 3.4.13.19) [Homo sapiens DPEP1, DPEP2; Mus musculus Dpep1, Dpep2]
   note: This reaction is needed because automated instantiation of this case fails for the generic version |FRAME: 3.4.13.18-RXN|.; natural substrates
   ids: MetaCyc RXN0-6981; BRENDA BS361373
3. L-alanyl-gamma-D-glutamyl-meso-diaminopimelic acid + H2O = L-alanyl-D-glutamic acid + diaminopimelic acid
   enzyme: no enzyme assigned; amidase (EC 3.5.1.4) [Saccharomyces cerevisiae S288C AMD2; Arabidopsis thaliana AMI1, At4g34880]
   note: natural substrates
   ids: MetaCyc RXN0-961; BRENDA BS373535
4. L-alanyl-gamma-D-glutamyl-meso-2,6-diaminopimeloyl-D-alanine + H2O = L-alanyl-gamma-D-glutamyl-meso-diaminopimelate + D-alanine
   enzyme: Muramoyltetrapeptide carboxypeptidase (EC 3.4.17.13) [Escherichia coli K-12 ldcA, mepS]
   note: natural substrates
   ids: MetaCyc RXN0-5227
Gene names in square brackets are Swiss-Prot proteins with that EC number.